Diaph3, Rac1, Rac2 mouse PMID:18264091
Organism: Mus musculus
Type: Gene Ontology causal activity model

Activities:
1. activity of Diaph3 [mutant phenotype: PMID 18264091]
   is causally upstream of or within erythrocyte enucleation [mutant phenotype: PMID 18264091]
2. activity of Rac1 [mutant phenotype: PMID 18264091]
   is causally upstream of or within erythrocyte enucleation [mutant phenotype: PMID 18264091]
3. activity of Rac2 [mutant phenotype: PMID 18264091]
   is causally upstream of or within erythrocyte enucleation [mutant phenotype: PMID 18264091]
4. activity of Diaph3 [mutant phenotype: PMID 18264091]
   is causally upstream of or within actin filament bundle assembly [mutant phenotype: PMID 18264091]
5. protein binding, enabled by Diaph3 [physical interaction: PMID 18264091]
6. protein binding, enabled by Rac1 [physical interaction: PMID 18264091]
7. protein binding, enabled by Rac2 [physical interaction: PMID 18264091]

Gene products: Diaph3, Rac1, Rac2